# Edetate calcium disodium
KEGG drug D07934
Also called: Calcium disodium versenate (TN)

Properties:
* Formula: C10H12CaN2O8. 2Na
* Exact mass: 374.0015
* Mol weight: 374.27

Efficacy:
* Antidote, Chelating agent (metal)

Class:
* Vitamin and mineral
* DG01692  Chelator

Classification:
* Anatomical Therapeutic Chemical (ATC) classification > V VARIOUS > V03 ALL OTHER THERAPEUTIC PRODUCTS > V03A ALL OTHER THERAPEUTIC PRODUCTS > V03AB Antidotes > V03AB03 Edetates
* Drug groups > Vitamin and mineral > DG01692  Chelator > DG01152  Edetate

Comment:
* ATC code: V03AB03
* Chemical structure group: DG01152
* Product (DG01152): D03943<JP/US>

Cross-references:
* CAS: 62-33-9
* PubChem: 96024629
* NIKKAJI: J1.405.465K J2.073.535J
